Organism: Pseudomonadaceae
Source: RegPrecise 3
Regulator type: Transcription factor
Regulation mode: repressor
Genomes: Azotobacter vinelandii AvOP (3 genes); Pseudomonas fluorescens Pf-5 (4 genes); Pseudomonas syringae pv. tomato str. DC3000 (7 genes)
Most common sites: TTGAGGTAACGTTAACATCG, CGATGTTAACGTTACCTCAA, TTAGGTTAACGTTAACATCG, CGATGTTAACGTTAACCTAA, AAAAGTTAACGTTAACATCG, CGATGTTAACGTTAACTTTT

Regulated gene orthologs, most conserved first:
- scrY (Sucrose-specific outer membrane porin): 3 of 3 genomes (Avin_51790, PFL_3239, PSPTO0890)
- cscA (Sucrose-6-phosphate hydrolase (EC 3.2.1.26)): 3 of 3 genomes (Avin_51810, PFL_3237, PSPTO0885)
- cscB (Sucrose permease, major facilitator superfamily): 2 of 3 genomes (Avin_51800, PFL_3238)
- scrR (Sucrose utilization transcriptional regulator, LacI family): 2 of 3 genomes (PFL_3236, PSPTO0884)
- aglE (Alpha-glucoside ABC transporter periplasmic sugar-binding protein): 1 of 3 genomes (PSPTO0889)
- aglF (Alpha-glucoside ABC transporter permease protein): 1 of 3 genomes (PSPTO0888)
- aglG (Alpha-glucoside ABC transporter permease protein): 1 of 3 genomes (PSPTO0887)
- aglK (Alpha-glucoside ABC transporter ATP-binding protein): 1 of 3 genomes (PSPTO0886)

Regulog: ScrR - Pseudomonadaceae
Biological process: Sucrose utilization
Effector: Sucrose
Regulator family: LacI
